RGS18: pathway-derived functional interactions
Reactome functional interaction network. Organism: Homo sapiens.

RGS18 acts on [activation, catalysis, same complex, shared input] GNAI1, GNAI2, GNAI3.
RGS18 acts on [activation, same complex, shared input] GNA11, GNA14, GNA15, GNAQ, GNAT3.
RGS18 acts on [catalysis] GNAO1.